AGL: pathway-derived functional interactions
Reactome functional interaction network. Organism: Homo sapiens.

- AGL acts on [catalysis] GYG1, GYG2.